small nucleolar RNA SNOR123
KEGG ortholog K28500
Symbol: SNOR123

[Functional classification]
* KEGG Orthology (KO) > Brite Hierarchies > Protein families: genetic information processing > Ribosome biogenesis
* KEGG Orthology (KO) > Brite Hierarchies > RNA family > Non-coding RNAs
* Ribosome biogenesis > Related small nucleolar RNAs > Box C/D snoRNAs > SnoRNAs act as guides for 2'-O-ribose methylation
* Non-coding RNAs > Small nucleolar RNA

[Genes in model organisms]
* Arabidopsis thaliana (thale cress): AT4G08615, AT4G08625

[References]
* Chen HM and Wu SH. Mining small RNA sequencing data: a new approach to identify small nucleolar RNAs in Arabidopsis. Nucleic Acids Res 37:e69 (2009) PMID:19357091
